Organism: Homo sapiens
Source: HTRIdb
Content: experimentally verified transcription factor binding to human genes, grouped by technique and paper

Electrophoretic Mobility Shift Assay, PMID 14659877 (1):
- APOA1 (apolipoprotein A1)

Transcription factor: GATA6 (GATA binding protein 6)
